# FCRL4
Organism: Homo sapiens
Identifier: Q96PJ5
Protein name: Fc receptor-like protein 4

Regulation collected from pathway and interaction resources:
1. TFF1 (Trefoil factor 1) acts on FCRL4 [CellTalkDB, Lit-BM-17; PMID 32103204, 21982860]
2. PTPN11 (Tyrosine-protein phosphatase non-receptor type 11) acts on FCRL4 [CellTalkDB; PMID 21908428]
3. PTPN6 (Tyrosine-protein phosphatase non-receptor type 6) acts on FCRL4 [CellTalkDB; PMID 21908428]

Intercellular roles and location: adhesion, cell adhesion, cell surface, extracellular, plasma membrane, plasma membrane transmembrane, receptor, transmembrane, transmembrane predicted